MNXR162528: 3 hydroxyacyl Coa dehydratase 3R 3 hydroxy 4 acetylthiobutanoyl CoA

Reaction: 4 acetylthiobut 2 enoyl CoA + H2O = 3 Hydroxy 4 acetylthiobutanyl CoA
Not balanced or not checked.

The same reaction in each source database:
- BiGG RECOAH20 (3 hydroxyacyl Coa dehydratase 3R 3 hydroxy 4 acetylthiobutanoyl CoA): H2O H2O + 4 acetylthiobut 2 enoyl CoA = 3 Hydroxy 4 acetylthiobutanyl CoA
